Organism: Homo sapiens
Source: CollecTRI2
Regulator class: transcription cofactor
Content: signed links from curated resources and from text mining of abstracts (ExTRI2); counts in brackets are statements of an increase or a decrease

Activated targets (10):
- ATM (ATM serine/threonine kinase): ExTRI2; PMID 29670369
- ATR (ATR checkpoint kinase): ExTRI2; PMID 29670369
- BBC3 (BCL2 binding component 3): ExTRI2; PMID 33034274
- CCND1 (cyclin D1): ExTRI2; PMID 24136230
- DNAH8 (dynein axonemal heavy chain 8): ExTRI2 (2 up, 1 down); PMID 28914604, 36898992, 29932904, 34259632
- NUP62 (nucleoporin 62): ExTRI2; PMID 29670369
- REC8 (REC8 meiotic cohesin complex component): ExTRI2; PMID 30096364
- RUNX1 (RUNX family transcription factor 1): ExTRI2; PMID 32323916
- XRCC5 (X-ray repair cross complementing 5): ExTRI2; PMID 29670369
- XRCC6 (X-ray repair cross complementing 6): ExTRI2; PMID 29670369

Repressed targets (2):
- EIF2AK2 (eukaryotic translation initiation factor 2 alpha kinase 2): ExTRI2 (0 up, 2 down); PMID 26725122
- MAP1LC3B (microtubule associated protein 1 light chain 3 beta): ExTRI2; PMID 29670369

Targets with no sign in the literature, given a positive sign by the database's default rules (10):
- STAT1 (signal transducer and activator of transcription 1): ExTRI2; PMID 29670369
- STAG1 (STAG1 cohesin complex component): ExTRI2; PMID 36898992
- NANOG (Nanog homeobox): ExTRI2; PMID 37905011
- SHH (sonic hedgehog signaling molecule): ExTRI2; PMID 31104668
- WNT5A (Wnt family member 5A): ExTRI2; PMID 31104668
- MSH2 (mutS homolog 2): ExTRI2; PMID 29670369
- STAT3 (signal transducer and activator of transcription 3): ExTRI2; PMID 25963978
- FOXP3 (forkhead box P3): IntAct; PMID 25126782
- IGF2 (insulin like growth factor 2): ExTRI2; PMID 34827619
- STAG2 (STAG2 cohesin complex component): ExTRI2; PMID 36898992

Regulator: NIPBL (NIPBL cohesin loading factor)
